chelerythrine
Type: chemical
Organism: Homo sapiens
Identifier: CHEBI:78373

Targets:
- chelerythrine (chemical) up-regulates MAPK8 by chemical activation. Other
- chelerythrine (chemical) down-regulates BCL2L1 by chemical inhibition. PMID 12702731